EC 1.4.1.13: glutamate synthase (NADPH) (BRENDA) (part 1 of 3)
Reaction: 2 L-glutamate + NADP+ = L-glutamine + 2-oxoglutarate + NADPH + H+
Class: Oxidoreductases > Acting on the CH-NH2 group of donors > With NAD+ or NADP+ as acceptor
Synonyms: EC 2.6.1.53, EhNO1, EhNO2, gltA, gltB, GltB1, GltB2, gltD, GltS, glutamate synthetase (NADP), glutamine amide-2-oxoglutarate aminotransferase (oxidoreductase, NADP), glutamine-ketoglutaric aminotransferase, GOGAT, L-glutamate synthase, L-glutamate synthetase, L-glutamine:2-oxoglutarate aminotransferase, NADPH oxidizing, NADPH-dependent glutamate synthase, NADPH-GltS, NADPH-glutamate synthase, NADPH-GOGAT, NADPH-linked glutamate synthase, pGLTY1, pGLTY2, pGLTZ, PH0876, PH1873, synthase, glutamate (reduced nicotinamide adenine dinucleotide phosphate)
BRENDA pathways: glutamate and glutamine metabolism
KEGG pathways: Alanine, aspartate and glutamate metabolism; Biosynthesis of secondary metabolites; Microbial metabolism in diverse environments; Nitrogen metabolism
MetaCyc pathways: GABA shunt I; L-asparagine biosynthesis III (tRNA-dependent); L-citrulline biosynthesis; L-glutamate biosynthesis I; L-glutamate biosynthesis II; L-glutamate biosynthesis III; L-glutamate biosynthesis IV; L-glutamate degradation X; L-glutamine degradation I; L-glutamine degradation II; L-ornithine biosynthesis II; ammonia assimilation cycle I; ammonia assimilation cycle III; glutaminyl-tRNAgln biosynthesis via transamidation

Miller, R.E.; Stadtman, E.R. Glutamate synthase from Escherichia coli. An iron-sulfide flavoprotein (1972), J. Biol. Chem., 247, 7407-7419.
Organisms: Escherichia coli
Substrates and products: L-glutamine + 2-oxoglutarate + NADPH + H+ => L-glutamate + NADP+ (highly specific); L-glutamine + 2-oxoglutarate + NADPH + H+ => L-glutamate + NADP+ (L-glutamine, 2-oxoglutarate and NADPH are all required for catalytic activity); NH4Cl, L-asparagine, D-glutamine, or alkylated glutamine analogues do not substitute for L-glutamine, pyruvate or oxalacetate do not substitute for alpha-ketoglutarate
Cofactors: flavin (flavoenzyme); flavin (contains FAD and FMN); flavin (ratio FAD: FMN is 1.2); flavin (enzyme contains 7.8 mol of flavin); purified enzyme contains 30.4 mol of labile sulfide per 800,000 g of protein; NADH (no activity with NADH); NADPH
Metals and ions: Iron (iron-sulfur protein); Iron (contains 38.4 mol of iron)
Inhibitors (-): ADP (15% inhibition at 50 mM); ATP (19% inhibition at 25 mM and 43% inhibition at 50 mM); BaCl2 (61% inhibition at 50 mM); CaCl2 (74% inhibition at 50 mM); CdCl2 (produces more than 60% inhibition at 5 mM); cis-aconitate (22% inhibition at 50 mM); CoCl2 (produces more than 60% inhibition at 5 mM); CTP (9% inhibition at 25 mM and 21% inhibition at 50 mM); D-glutamate (50% inhibition at concentrations below 7 mM); D-methionine (19% inhibition at 50 mM); fumarate (21% inhibition at 50 mM); glycine (significant inhibitor); GTP (16% inhibition at 25 mM and 43% inhibition at 50 mM); iodoacetamide (more than 50% loss in activity in 60 min at 0.5 mM); isocitrate (35% inhibition at 50 mM); ITP (17% inhibition at 25 mM and 29% inhibition at 50 mM); KBr (43% inhibition at 100 mM); KCl (32% inhibition at 100 mM); KNO3 (47% inhibition at 100 mM); L-alanine (significant inhibitor); L-asparagine (significant inhibitor); L-aspartate (50% inhibition at concentrations below 7 mM); L-cysteine (significant inhibitor); L-glutamate (50% inhibition at concentrations between 17 and 35 mM); L-histidine (significant inhibitor); L-homoserine (significant inhibitor); L-malate (19% inhibition at 50 mM); L-methionine (50% inhibition at concentrations below 7 mM); L-serine (significant inhibitor); MgCl2 (70% inhibition at 50 mM); MnCl2 (82% inhibition at 50 mM); NADP+ (50% inhibition at concentrations below 7 mM); NiCl2 (produces more than 60% inhibition at 5 mM); oxaloacetate; p-chloromercuriphenylsulfonate (more than 50% loss in activity in 60 min at 0.05 mM); pyruvate (20% inhibition at 50 mM); succinate (16% inhibition at 50 mM); UTP (17% inhibition at 25 mM and 33% inhibition at 50 mM)
KM: 0.0073 mM for alpha-ketoglutarate; 0.0077 mM for NADPH; 0.25 mM for L-glutamine
Specific activity: 26.2 µmol/min/mg
Subunits: octamer (4 * 53000 + 4 * 135000, SDS-PAGE, urea polyacrylamide gel electrophoresis)
Molecular weight: 53000 Da (4 * 53000 + 4 * 135000, SDS-PAGE, urea polyacrylamide gel electrophoresis); 135000 Da (4 * 53000 + 4 * 135000, SDS-PAGE, urea polyacrylamide gel electrophoresis); 800000 Da (sedimentation equilibrium, gel filtration)
pH optimum: 7.6
pH range: 6.4-9 (at pH 6.4 and 9.0 about 50% of activity maximum); 6.5-8.7 (at pH 6.5 and 8.7 about 50% of activity maximum)
Stability: 2-mercaptoethanol, stabilizes; alpha-ketoglutarate stabilizes; alpha-ketoglutarate, L-glutamine, L-glutamate and NADP when present together partial protect against enzyme inactivation; incubation with L-glutamine or L-glutamate results in marked time- and temperature-dependent loss in activity; NADP causes relatively small loss in activity compared with control values
Storage: -80°C, 20 mM potassium-HEPES, pH 7.2, 2 mM alpha-ketoglutarate, 1 mM EDTA, stable for at least 6 months; 4°C, 20 mM potassium-HEPES, pH 7.2, 2 mM alpha-ketoglutarate, 1 mM EDTA, 5 mM 2-mercaptoethanol, 20% loss of activity, after 1 month
Purification: using streptomycin sulfate treatment, ammonium sulfate fractionation, heat treatment, agarose gel filtration and DEAE-cellulose column chromatography

Tempest, D.W.; Meers, J.L. Synthesis of glutamate in Aerobacter aerogenes by a hitherto unknown route (1970), Biochem. J., 117, 405-407.
Organisms: Klebsiella aerogenes
Substrates and products: L-glutamine + 2-oxoglutarate + NADPH + H+ -> L-glutamate + NADP+
Cofactors: NADPH

Mei, B.; Jiao, R. Purification and properties of glutamate synthase from Nocardia mediterranei (1988), J. Bacteriol., 170, 1940-1944.
Organisms: Amycolatopsis mediterranei
Substrates and products: L-glutamine + 2-oxoglutarate + NADPH + H+ -> L-glutamate + NADP+ (in the reverse reaction ammonia can act instead of glutamine, but more slowly); NH3 + 2-oxoglutarate + NADPH + H+ -> L-glutamate + NADP+ (14% relative activity to L-glutamine)
Cofactors: flavin (contains FAD and FMN); flavin (ratio FAD: FMN is 1.1); the enzyme contains 7.2 mol of acid-labile sulfur per 200,000 g of protein; NADH (no activity with NADH); NADPH
Metals and ions: Iron (iron-sulfur protein); Iron (contains 7.5 mol of nonheme iron)
Inhibitors (-): D-glutamate; glycine (less than 50% inhibition at 5 mM); isocitrate (35% inhibition at 5 mM); L-alanine (less than 50% inhibition at 5 mM); L-asparagine (less than 50% inhibition at 5 mM); L-glutamate (potent inhibitor); L-histidine (less than 50% inhibition at 5 mM); L-leucine (less than 50% inhibition at 5 mM); L-malate (more than 50% inhibition at 5 mM); L-methionine (shows no effect); L-serine (less than 50% inhibition at 5 mM); L-tryptophan (strong inhibitor); NADP+ (potent inhibitor); succinate (25% inhibition at 5 mM)
KM: 0.053 mM for alpha-ketoglutarate; 0.077 mM for L-glutamine; 0.11 mM for NADPH
Specific activity: 1.48 µmol/min/mg
Subunits: dimer (1 * 145000 + 1 * 55000, SDS-PAGE)
Molecular weight: 55000 Da (1 * 145000 + 1 * 55000, SDS-PAGE); 145000 Da (1 * 145000 + 1 * 55000, SDS-PAGE); 195000 Da (sucrose density gradient centrifugation)
pH optimum: 7.5-8.5 (broad optimum)
Stability: 2 mM alpha-ketoglutarate, 10 mM beta-mercaptoethanol and 10% glycerol when present together markedly enhance stability; unprotected enzyme is unstable, losing 65% of its activity in 24 hours at 4°C
Storage: 4°C, unprotected enzyme loses 65% of activity after 24 h
Oxidation stability: presence of reducing agents is essential for stabilization
Purification: using protamine sulfate precipitation, ammonium sulfate precipitation, column chromatography on DE52, DEAE-Sephadex, hydroxyapatite, phenyl-Sepharose CL-4B and Bio-Gel filtration

Schmidt, C.N.G.; Jervis, L. Affinity purification of glutamate synthase from Escherichia coli (1980), Anal. Biochem., 104, 127-129.
Organisms: Escherichia coli
Substrates and products: L-glutamine + 2-oxoglutarate + NADPH + H+ -> L-glutamate + NADP+
Cofactors: NADPH
Inhibitors (-): 2',5'-ADP (act as a competitive ihibitor)
Ki: 0.106 mM for 2',5'-ADP
Purification: using sulfate precipitation, gel filtration and column chromatography on 2',5'-ADP-Sepharose

Rendina, A.R.; Orme-Johnson, W.H. Glutamate synthase: on the kinetic mechanism of the enzyme from Escherichia coli W (1978), Biochemistry, 17, 5388-5393.
Organisms: Escherichia coli
Reaction and mechanism: 2 L-glutamate + NADP+ = L-glutamine + 2-oxoglutarate + NADPH + H+ (kinetic mechanism)
Substrates and products: L-glutamine + 2-oxoglutarate + NADPH + H+ -> L-glutamate + NADP+
Cofactors: NADPH
Inhibitors (-): 2'-adenylic acid (competitive inhibitor of the forward reaction with NADPH as the varied substrate, uncompetitive inhibitor with alpha-ketoglutarate or L-glutamine); L-glutamate (competitive inhibitor of the forward reaction with L-glutamine as the varied substrate, noncompetitive inhibitor with alpha-ketoglutarate as the varied substrate); L-methionine sulfone (competitive inhibitor vs. L-glutamine, noncompetitive inhibitor vs. alpha-ketoglutarate and uncompetitive vs. NADPH); NADP+ (competitive vs. NADPH and noncompetitive vs. L-glutamine); O-carbamoylserine (competitive inhibitor vs. L-glutamine); oxalylglycine (competitive inhibitor vs. alpha-ketoglutarate, noncompetitive inhibitor vs. L-glutamine and uncompetitive vs. NADPH)
KM: 0.0022 mM for NADPH (in the presence of 1 mM alpha-ketoglutarate and 5 mM L-glutamine); 0.0047 mM for alpha-ketoglutarate (in the presence of 0.04 mM NADPH and 5 mM L-glutamine)
pH optimum: 7.5

Janssen, D.B.; op den Camp, H.J.M.; Leenen, P.J.M.; van der Drift, C. The enzymes of the ammonia assimilation in Pseudomonas aeruginosa (1980), Arch. Microbiol., 124, 197-203.
Organisms: Pseudomonas aeruginosa
Substrates and products: L-glutamine + 2-oxoglutarate + NADPH + H+ -> L-glutamate + NADP+ (ammonia does not replace L-glutamine as amino donor)
Cofactors: NADH (no activity with NADH); NADPH
KM: 1.7 mM for L-glutamine; 2 mM for 2-oxoglutarate
Molecular weight: 160000 Da (gel filtration)
pH optimum: 7.5
Purification: partial purification using column chromatography on DEAE-cellulose

Vanoni, M.A.; Edmondson, D.E.; Zanetti, G.; Curti, B. Characterization of the flavins and the iron-sulfur centers of glutamate synthase from Azospirillum brasilense by absorption, circular dichroism, and electron paramagnetic resonance spectroscopies (1992), Biochemistry, 31, 4613-4623.
Organisms: Azospirillum brasilense
Substrates and products: L-glutamine + 2-oxoglutarate + NADPH + H+ -> L-glutamate + NADP+
Cofactors: flavin (flavoenzyme); flavin (contains FAD and FMN); the FMN and FAD prosthetic groups are demonstrated to be nonequivalent with respect to their reactivities with sulfite, sulfite reacts with only one of the two flavins forming an N(5)-sulfite adduct; NADPH
Metals and ions: Iron (iron-sulfur protein); Iron (12.1 mol of non-heme iron per enzyme protomer); Iron (contains (Fe-S)II and (Fe-S)III as [4Fe-4 S] clusters)

Vanoni, M.A.; Edmondson, D.E.; Rescigno, M.; Zanetti, G.; Curti, B. Mechanistic studies on Azospirillum brasilense glutamate synthase (1991), Biochemistry, 30, 11478-11484.
Organisms: Azospirillum brasilense
Reaction and mechanism: 2 L-glutamate + NADP+ = L-glutamine + 2-oxoglutarate + NADPH + H+ (mechanism)
Substrates and products: L-glutamine + 2-oxoglutarate + acetylpyridine-NADPH + H+ <=> L-glutamate + acetylpyridine-NADP+; L-glutamine + 2-oxoglutarate + NADPH + H+ => L-glutamate + NADP+; L-glutamine + 2-oxoglutarate + thio-NADPH + H+ <=> L-glutamate + thio-NADP+; under conditions of physiological pH the enzyme exhibits a reversible half-reaction, but overall catalysis is essentially irreversible
Cofactors: thio-NADPH and acetylpyridine-NADPH can be used as electron donors but are less efficient than NADPH; NADPH (oxidizes NADPH stereospecifically at the 4S position)
Inhibitors (-): D-glutamate (competitive inhibitor with respect to 2-oxoglutarate, noncompetitive with L-glutamine and uncompetitive with NADPH); L-methionine
Ki: 0.011 mM for D-glutamate (good competitive inhibitor with respect to 2-oxoglutarate); 0.044 mM for D-glutamate (uncompetitive inhibitor with NADPH); 0.056 mM for D-glutamate (noncompetitive inhibitor with L-glutamine); 1.05 mM for L-methionine (competitive inhibitor with respect to L-glutamine)
KM: 0.01 mM for thio-NADPH (in the presence of 2.5 mM 2-oxo-glutarate and 5 mM L-glutamine, the apparent maximal velocity is 54% that obtained in the presence of NADPH); 0.017 mM for acetylpyridine-NADPH (in the presence of 2.5 mM 2-oxo-glutarate and 5 mM L-glutamine, the apparent maximal velocity is 3.7% that obtained in the presence of NADPH)

Ratti, S.; Curti, B.; Zanetti, G.; Galli, E. Purification and characterization of glutamate synthase from Azospirillum brasilense (1985), J. Bacteriol., 163, 724-729.
Organisms: Azospirillum brasilense
Substrates and products: L-glutamine + 2-oxoglutarate + NADPH + H+ -> L-glutamate + NADP+ (when L-glutamine is replaced by ammonia as the amino-group donor, the catalytic activity is less than 1%)
Cofactors: flavin (flavoenzyme); flavin (contains FAD and FMN); flavin (ratio FAD: FMN is 1); the enzyme contains 7.9 sulfur atoms per protomer with a molecular weight of 185000; NADH (no activity with NADH); NADPH
Metals and ions: Iron (iron-sulfur protein); Iron (8.1 iron atoms per MW 185000)
Inhibitors (-): 6-diazo-5-oxo-L-norleucine (potent inhibitor, complete loss of activity at 0.1 mM after 10 min of preincubation); CaCl2; KBr; KI; L-asparagine (activity decreases to about 0.5% of the original at 25 mM); L-methionine (competitive inhibitor with respect to L-glutamine); NaClO4
KM: 0.00625 mM for NADPH; 0.029 mM for 2-oxoglutarate; 0.45 mM for L-glutamine
Specific activity: 19.5 µmol/min/mg
Subunits: octamer (4 * 135000 + 4 * 50000, SDS-PAGE)
Molecular weight: 50000 Da (4 * 135000 + 4 * 50000, SDS-PAGE); 135000 Da (4 * 135000 + 4 * 50000, SDS-PAGE); 740000 Da (gel filtration)
pH optimum: 7.5
pH stability: 7.3-8.3
Purification: using heat treatment, ammonium sulfate precipitation, column chromatography on DEAE-Trisacryl, gel filtration and affinity chromatogray

Sung, H.C.; Tachiki, T.; Kumagai, H.; Tochikura, T. Properties of glutamate synthase from Brevibachterium flavum (1984), J. Ferment. Technol., 62, 569-575.
Organisms: [Brevibacterium] flavum
Reaction and mechanism: 2 L-glutamate + NADP+ = L-glutamine + 2-oxoglutarate + NADPH + H+ (hexa-uni ping pong mechanism)
Substrates and products: L-glutamine + 2-oxoglutarate + NADPH + H+ -> L-glutamate + NADP+ (highly specific); L-glutamine + 2-oxoglutarate + NADPH + H+ -> L-glutamate + NADP+ (glyoxylate shows 3% reactivity compared with alpha-ketoglutarate); L-glutamine + 2-oxoglutarate + NADPH + H+ -> L-glutamate + NADP+ (ammonia does not replace L-glutamine as amino donor)
Cofactors: flavin (enzyme contains 2 mol of FMN and 2 mol of FAD); NADH (no activity with NADH); NADPH
Metals and ions: Iron (enzyme contains 8 mol of non-heme iron)
Inhibitors (-): 2'-adenylic acid; AgNO3 (at 0.001 mM completely inhibits); ATP (at 3.5 mM 12% inhibition); D-glutamate (at 3.5 mM 10% inhibition); D-Lysine (significantly inhibits); HgCl2 (at 0.001 mM remains 8% of activity); iodoacetate (completely inhibits at 1 mM, 2-mercaptoethanol protects against inhibition); L-glutamate (at 3.5 mM 13% inhibition); L-histidine (significant inhibitor); L-homoserine (significant inhibitor); L-malate (at 3.5 mM 67% inhibition); L-methionine; lysine (significantly inhibits); methionine sulfone; NADH (at 3.5 mM 31% inhibition); NADP+ (76% inhibition); oxalglycine; p-chloromercuribenzoate (completely inhibits at 1 mM, 2-mercaptoethanol protects against inhibition); phenylalanine (significantly inhibits)
Ki: 0.01 mM for methionine sulfone (competitive inhibitor with respect to glutamine); 0.041 mM for methionine sulfone (uncompetitive inhibitor with respect to alpha-ketoglutarate); 0.045 mM for methionine sulfone (uncompetitive inhibitor with respect to NADPH); 0.25 mM for NADP (competitive inhibitor vs. NADPH); 0.69 mM for NADP (uncompetitive inhibitor vs. alpha-ketoglutarate); 0.8 mM for oxalylglycine (competitive inhibitor with respect to alpha-ketoglutarate); 1.13 mM for NADP (uncompetitive inhibitor vs. glutamine); 2.1 mM for 2'-adenylic acid (competitive inhibitor with respect to NADPH); 17.1 mM for 2'-adenylic acid (uncompetitive inhibitor with respect to glutamine); 17.2 mM for 2'-adenylic acid (uncompetitive inhibitor with respect to alpha-keto-glutarate); 19.3 mM for oxalylglycine (uncompetitive inhibitor with respect to glutamine); 20.6 mM for oxalylglycine (uncompetitive inhibitor with respect to NADP); 25 mM for glutamate (competitive inhibitor with respect to glutamine); 45 mM for glutamate (competitive inhibitor with respect to alpha-ketoglutarate)
KM: 0.06 mM for NADPH; 0.06 mM for alpha-ketoglutarate; 0.24 mM for L-glutamine
Specific activity: 30.5 µmol/min/mg
pH optimum: 7
Stability: alpha-ketoglutarate stabilizes; glutamine stabilizes
Purification: using ammonium sulfate fractionation, column chromatography on DEAE-cellulose, Sepharose 6B, hydroxyapatite, glutamate dehydrogenase antibody affinity chromatography and column chromatography on Sephacryl S-200

Tachiki, T.; Sung, H.C.; Wakisaka, S.; Tochikura, T. Purification and some properties of glutamate synthase from Gluconobacter subodydans on glutamate as a nitrogen source (1983), J. Ferment. Technol., 61, 179-184.
Organisms: Gluconobacter oxydans
Substrates and products: L-glutamine + 2-oxoglutarate + NADPH + H+ -> L-glutamate + NADP+ (highly specific); amino acids, amines and ammonium chloride do not substitute for L-glutamine, other alpha-keto acids including oxalacetate, pyruvate, glyoxylate and alpha-ketobutyrate do not support the activity
Cofactors: NADPH
Inhibitors (-): alpha-aminobutyrate; D-glutamate; D-glutamine; DL-methionine DL-sulfoximine (potent inhibitor); DL-Theanine; hydroxylamine; L-alanine; L-aspartate; L-histidine; L-homoserine; L-leucine; L-methionine; lysine; NADH (partially inhibits); NADP+ (potent inhibitor); oxaloacetate; putrescine; pyruvate; valine
Ki: 0.02 mM for DL-methionine DL-sulfoximine (competitive inhibitor with respect to alpha-keto-glutarate); 0.07 mM for NADP (competitive inhibition with NADPH); 0.12 mM for NADP (mixed-type inhibition with alpha-ketoglutarate); 0.14 mM for DL-methionine DL-sulfoximine (competitive inhibitor with respect to glutamine); 0.3 mM for NADP (uncompetitive inhibition with respect to glutamine); 0.48 mM for methionine (competitive inhibitor with respect to alpha-keto-glutarate); 0.76 mM for DL-methionine DL-sulfoximine (noncompetitive inhibitor with respect to NADPH); 3 mM for methionine (competitive inhibitor with respect to glutamine); 5.5 mM for methionine (noncompetitive inhibitor with respect to NADPH)
KM: 0.0086 mM for alpha-ketoglutarate; 0.014 mM for NADPH; 0.59 mM for L-glutamine
Specific activity: 5.72 µmol/min/mg
Molecular weight: 500000 Da (gel filtration)
pH optimum: 8.5
pH range: 8-9
Thermal stability: 45 °C (the enzyme retains its full activity after heating for 10 min in 0.1 M potassium phosphate buffer, pH 6.8); 55 °C (10 min, in 0.1 M potassium phosphate buffer, pH 6.8, 70-80% loss of activity)
Stability: alpha-ketoglutarate stabilizes; EDTA, stabilizes; glutamine stabilizes
Purification: using ammonium sulfate fractionation, coulmn chromatography on DEAE-cellulose, hydroxyapatite, Sepharose 6B and Sephadex G-200

Schreier, H.J.; Bernlohr, R.W. Purification and properties of glutamate synthase from Bacillus licheniformis (1984), J. Bacteriol., 160, 591-599.
Organisms: Bacillus licheniformis
Substrates and products: L-glutamine + 2-oxoglutarate + NADPH + H+ -> L-glutamate + NADP+ (highly specific); L-glutamine + 2-oxoglutarate + NADPH + H+ -> L-glutamate + NADP+ (in the reverse reaction ammonia can act instead of glutamine, but more slowly)
Cofactors: flavin (ratio FAD: FMN is 1.2); flavin (2 flavin moieties per 220000 MW); the enzyme contains 8.1 acid-labile sulfur atoms per 220000-dalton dimer; NADPH
Metals and ions: Iron (iron-sulfur protein); Iron (8.1 iron atoms per MW 220000)
Inhibitors (-): CaCl2 (27% inhibition at 50 mM); DL-methionine sulfoxide (potent inhibitor); glycine (5% inhibition at 5 mM); L-alanine (5% inhibition at 5 mM); L-histidine (5% inhibition at 5 mM); L-leucine (16% inhibition at 5 mM); L-methionine (16% inhibition at 5 mM); L-methionine DL-sulfoximine (potent inhibitor); L-methionine sulfone (potent inhibitor); L-serine (10% inhibition at 5 mM); MgCl2 (31% inhibition at 50 mM); MnCl2 (64% inhibition at 50 mM); relatively insensitive to inhibition by amino acids, keto acids or various nucleotides, 38% inhibition with a combination of each 5 mM L-methionine, L-leucine, L-serine, L-histidine, L-glycine and L-alanine; NADP+ (competitive inhibition with respect to NADPH; potent inhibitor); NADPH
Ki: 0.02 mM for NADP (competitive inhibition with NADPH)
KM: 0.013 mM for NADPH
Specific activity: 22.9 µmol/min/mg
Subunits: dimer (1 * 158000 + 1 * 54000, SDS-PAGE)
Molecular weight: 54000 Da (1 * 158000 + 1 * 54000, SDS-PAGE); 158000 Da (1 * 158000 + 1 * 54000, SDS-PAGE); 220000 Da (sucrose density gradient sedimentation)
pH optimum: 7.8 (glutamine-dependent activity); 8.7 (ammonia-dependent activity)
Purification: using streptomycin sulfate treatment, ammonium sulfate precipitation, column chromatography on DEAE-Sephacel, Bio-Gel A 1.5 m, Red Sepharose CL6B and Sephadex G-25

Suzuki, A.; Jacquot, J.P.; Gadal, P. Glutamate synthase in rice roots. Studies on the electron donor specificity (1983), Phytochemistry, 22, 1543-1546.
Organisms: Oryza sativa
Substrates and products: L-glutamine + 2-oxoglutarate + NADPH + H+ -> L-glutamate + NADP+
Cofactors: NADPH

Schmidt, C.N.G.; Jervis, L. Partial purification and characterization of glutamate synthase from a thermophilic bacillus (1982), J. Gen. Microbiol., 128, 1713-1718.
Organisms: Geobacillus stearothermophilus
Substrates and products: L-glutamine + 2-oxoglutarate + NADPH + H+ => L-glutamate + NADP+ (in the reverse reaction ammonia can act instead of glutamine, but more slowly); NH3 + 2-oxoglutarate + NADPH + H+ -> L-glutamate + NADP+ (the rate is only 10% to 15% that of the L-glutamine-dependent reaction)
Cofactors: NADH (no activity with NADH); NADPH
Inhibitors (-): azaserine (in both the L-glutamine- and NH4Cl-dependent reactions); Cibacron blue 3GA; L-methionine sulfone; NADPH (rapid inactivation in absence of L-glutamine and 2-oxoglutarate, capable of causing 50% inactivation in 5 min at a concentration of 1 mM)
Ki: 0.012 mM for Cibacron blue 3GA; 0.022 mM for L-methionine sulfone
KM: 0.015 mM for 2-oxoglutarate; 0.022 mM for NADPH; 0.029 mM for L-glutamine; 44 mM for NH4Cl
Molecular weight: 160000 Da (gel filtration)
pH optimum: 8 (glutamine-dependent activity)
Temperature optimum: 75 °C (glutamine-dependent reaction)
Thermal stability: 80 °C (10 min, 35% loss of activity)
Purification: using ammonium sulfate fractionation, gel filtration on Sephacryl S-300 and affinity chromatography on NADPH-Sepharose

Yelton, M.M.; Yoch, D.C. Nitrogen metabolism in Rhodospirillum rubrum: Characterization of glutamate synthase (1981), J. Gen. Microbiol., 123, 335-342.
Organisms: Rhodospirillum rubrum
Natural substrates and products: L-glutamine + 2-oxoglutarate + NADPH -> L-glutamate + NADP+ (glutamate biosynthesis)
Substrates and products: L-glutamine + 2-oxoglutarate + NADPH + H+ -> L-glutamate + NADP+
Cofactors: flavin (flavoenzyme); NADH (no activity with NADH); NADPH
Metals and ions: Iron (iron-sulfur protein)
KM: 0.015 mM for NADPH; 0.035 mM for 2-oxoglutarate; 0.13 mM for L-glutamine
Localisation: thylakoid membrane (association with)
Molecular weight: MW is salt-dependent; 260000 Da (gel filtration, in the absence of salt); 840000 Da (gel filtration, in the presence of 0.4 M NaCl)
pH optimum: 8
Temperature optimum: 43 °C
Thermal stability: -10 °C (stable for at least 6 weeks)
Purification: partial, using ultrasonic oscillation, ammonium sulfate precipitation, column chromatography on Sephacryl S300 and DE-52 cellulose

Nisbet, B.A.; Slaughter, J.C. Glutamate dehydrogenase and glutamate synthase from the yeast Kluyveromyces fragilis: Variability in occurrence and properties (1980), FEMS Microbiol. Lett., 7, 319-321.
Organisms: Kluyveromyces marxianus
Substrates and products: L-glutamine + 2-oxoglutarate + NADPH + H+ -> L-glutamate + NADP+
Cofactors: NADPH

Hemmilä, I.A.; Mäntsälä, P.I. Purification and properties of glutamate synthase and glutamate dehydrogenase from Bacillus megaterium (1978), Biochem. J., 173, 45-52.
Organisms: Priestia megaterium
Substrates and products: L-glutamine + 2-oxoglutarate + NADPH + H+ -> L-glutamate + NADP+ (in the reverse reaction ammonia can act instead of glutamine, but more slowly); NH3 + 2-oxoglutarate + NADPH + H+ -> L-glutamate + NADP+ (2% to 4% relative activity to L-glutamine)
Cofactors: NADPH
Activators (+): dimethyl suberimidate (increases NH3-dependent activity)
Inhibitors (-): dimethyl suberimidate (inactivates glutamine-dependent activity)
KM: 0.0071 mM for NADPH; 0.009 mM for 2-oxoglutarate; 0.2 mM for L-glutamine; 22 mM for NH4Cl
Specific activity: 23.8 µmol/min/mg
Subunits: x * 142000 + x * 55000, SDS-PAGE
Molecular weight: 55000 Da (x * 142000 + x * 55000, SDS-PAGE); 142000 Da (x * 142000 + x * 55000, SDS-PAGE); 840000 Da (sucrose density-gradient centrifugation)
Purification: using streptomycin sulfate treatment, ammonium sulfate precipitation, column chromatography on Ultrogel AcA 22 and DEAE-Sephadex A-50, ultrafiltration with an Amicon PM 30 membrane and chromatography on hydroxyapatite column

Adachi, K.; Suzuki, I. Purification and properties of glutamate synthase from Thiobacillus thioparus (1977), J. Bacteriol., 129, 1173-1182.
Organisms: Thiobacillus thioparus
Substrates and products: L-glutamine + 2-oxoglutarate + NADPH + H+ -> L-glutamate + NADP+ (in the reverse reaction ammonia can act instead of glutamine, but more slowly); L-glutamine + 2-oxoglutarate + NADPH + H+ -> L-glutamate + NADP+ (NH3-dependent activity is increased approximately 5-fold in apoglutamate synthase lacking flavin and non-heme iron); alpha-ketoglutarate can not be replaced with pyruvate or oxalacetate; NH3 + 2-oxoglutarate + NADPH + H+ -> L-glutamate + NADP+ (ammonia activity with 100 mM NH4Cl is about 6% of the glutamine activity with 5 mM L-glutamine)
Cofactors: flavin (flavoenzyme); NADH (no activity with NADH); NADPH
Inhibitors (-): 2,2'-bipyridyl (100% inhibition at 3 mM); Atebrin (100% inhibition at 1 mM); ATP (33% inhibition at 20 mM); D-glutamate; iodoacetate (27% inhibition at 25 mM); isocitrate (32% inhibition at 20 mM); KCN (89% inhibition at 20 mM); L-glutamate (more than 40% inhibition at 50 mM); L-histidine (more than 40% inhibition at 50 mM); L-methionine (more than 40% inhibition at 50 mM); L-serine (more than 40% inhibition at 10 mM and 50 mM); a combination of L-serine, L-methionine, L-alanine, L-glycine, L-histidine and L-asparagine inhibits 73% of the acitivity at 7.5 mM each; N-ethylmaleimide (83% inhibition at 10 mM); NADP+ (59% inhibition at 1 mM); NaN3 (100% inhibition at 50 mM, 11% inhibition at 20 mM); o-phenanthroline (37% inhibition at 10 mM); oxaloacetate (more than 50% inhibition at 20 mM); p-hydroxymercuribenzoate (complete inhibition at 1 mM, 5 min); sodium arsenite (100% inhibition at 50 mM , 10% inhibition at 20 mM)
KM: 0.003 mM for NADPH; 0.05 mM for alpha-ketoglutarate; 1.1 mM for L-glutamine
Specific activity: 9.3 µmol/min/mg
Subunits: x * 72000 + x * 94000
Molecular weight: 72000 Da (x * 72000 + x * 94000); 94000 Da (x * 72000 + x * 94000); 280000 Da (gel filtration)
pH optimum: 7.3-7.8
Thermal stability: -20 °C (complete loss of activity after 10 days); 4 °C (unprotected enzyme loses 90% of activity in 48 hours, protected enzyme, addition of 5 mM EDTA and 5 mM 2-mercaptoethanol or 1 mM DTT retains 80 to 90% of the activity after 48 hours); 100 °C (30 s, complete loss of activity)
Stability: 2-mercaptoethanol, stabilizes; DTT, 1 mM, stabilizes at 4°C; EDTA, stabilizes
Storage: storing at -20°C, total loss of activity after 10 days
Purification: using ammonium sulfate fractionation, column chromatography on DEAE-cellulose and Sephadex G-200

Mäntsälä, P.; Zalkin, H. Properties of apoglutamate synthase and comparison with glutamate dehydrogenase (1976), J. Biol. Chem., 251, 3300-3305.
Organisms: Escherichia coli
Substrates and products: L-glutamine + 2-oxoglutarate + NADPH + H+ <=> L-glutamate + NADP+ (both native and apoglutamate synthase catalyze NADP+ reduction at approximately 12% the rate of NADPH oxidation); NH3-dependent activity is increased approximately 5fold in apoglutamate synthase lacking flavin and non-heme iron; NH3 + 2-oxoglutarate + NADPH + H+ -> L-glutamate + NADP+
Cofactors: NADPH
Inhibitors (-): 3-Bromo-2-oxoglutarate; 4-Iodoacetamidosalicylate (inactivation is faster at pH 4.6 to 5.5 compared to pH 6.5 to 7.2); Bromopyruvate; iodoacetamide; p-chloromercuribenzoate
Ki: 0.86 mM for p-chloromercuribenzoate
KM: 0.014 mM for NADPH (NH3-dependent glutamate synthase and apoglutamate synthase); 0.24 mM for 2-oxoglutarate (NH3-dependent glutamate synthase and apoglutamate synthase)
Specific activity: 0.24 µmol/min/mg (apoenzyme lacking flavin and non-heme iron, glutamine-dependent activity); 0.92 µmol/min/mg (native enzyme, NH3-dependent activity); 4.45 µmol/min/mg (apoenzyme lacking flavin and non-heme iron, NH3-dependent activity); 18.64 µmol/min/mg (native enzyme, glutamine-dependent activity)
pH optimum: 8.4 (for glutamate synthesis, NH3-dependent glutamate synthase and apoenzyme); 9.4 (optimum for glutamate-dependent reduction of NADP+, NH3-dependent enzyme, apoglutamate synthase enzyme)

Mäntsälä, P.; Zalkin, H. Glutamate synthase. Properties of the glutamine-dependent activity (1976), J. Biol. Chem., 251, 3294-3299.
Organisms: Escherichia coli
Substrates and products: L-glutamine + 2-oxoglutarate + NADPH + H+ -> L-glutamate + NADP+ (in the reverse reaction ammonia can act instead of glutamine, but more slowly); NH3 + 2-oxoglutarate + NADPH + H+ -> L-glutamate + NADP+ (the specific activity of native enzyme using NH3 varies between 5% and 7% of the glutamine-dependent activity)
Cofactors: NADPH
Inhibitors (-): 3-Bromo-2-oxoglutarate; 4-Iodoacetamidosalicylate; Bromopyruvate; iodoacetamide (selective inactivation of glutamine-dependent activity); L-2-Amino-4-oxo-5-chloropentanoic acid (selective inhibitor of glutamine-dependent activity); N-ethylmaleimide; NADPH (inactivation of glutamine-dependent activity, 50% inactivation at 0.36 mM in 10 min); p-chloromercuribenzoate
Ki: 0.025 mM for L-2-Amino-4-oxo-5-chloropentanoic acid
Specific activity: 14.3 µmol/min/mg (native enzyme)
Purification: using streptomycin sulfate treatment, ammonium sulfate fractionation, heat treatment, agarose gel filtration and DEAE-cellulose column chromatography

Hua, S.S.T.; Lichens, G.M.; Guirao, A.; Tsai, V.Y. Biochemical properties of glutamate synthase of salt-tolerant Bradyrhizobium sp. Strain WR1001 (1986), FEMS Microbiol. Lett., 37, 209-213.
Organisms: Bradyrhizobium sp.
Substrates and products: L-glutamine + 2-oxoglutarate + NADPH + H+ -> L-glutamate + NADP+ (ammonia does not replace L-glutamine as amino donor)
Cofactors: NADPH
Inhibitors (-): D-glutamate (no inhibition: 50-200 mM); L-glutamate (30% inhibition at 500 mM)
pH optimum: 8.3
pH range: 7.4-9.1 (at pH 7.4 and 9.1 about 50% of activity maximum)
Thermal stability: stable for 6-8 h in crude extract; 40 °C (10 min, 80% loss of activity, enzyme in crude extract); 45 °C (3 min, 80% loss of activity, enzyme in crude extract)

Matsuoka, K.; Kimura, K. Glutamate synthase from Bacillus subtilis PCI 219 (1986), J. Biochem., 99, 1087-1100.
Organisms: Bacillus subtilis
Reaction and mechanism: 2 L-glutamate + NADP+ = L-glutamine + 2-oxoglutarate + NADPH + H+ (mechanism)
Substrates and products: L-glutamine + 2-oxoglutarate + NADH + H+ <=> L-glutamate + NAD+; L-glutamine + 2-oxoglutarate + NADPH + H+ -> L-glutamate + NADP+; NH3 + 2-oxoglutarate + NADPH + H+ -> L-glutamate + NADP+ (24% relative activity to L-glutamine with NADPH as electron donor and 6.3% relative activity to L-glutamine with NADH as electron donor)
Cofactors: flavin (0.83 mol of FMN and 0.81 mol of FAD per mol of enzyme); the enzyme contains 8.7 g atoms per mol; NADH (21% relative activity to NADPH); NADPH
Metals and ions: Iron (iron-sulfur protein); Iron (7.4 g-atoms of non-heme iron per mol of enzyme)
Inhibitors (-): DL-methionine DL-sulfoximine; fumarate (potent inhibitor of the glutamine-dependent activity); L-glutamate (noncompetitive inhibitor with respect to both 2-oxoglutarate and L-glutamine); L-malate (potent inhibitor of the glutamine-dependent activity); L-methionine DL-sulfoximine (inhibits the glutamine-dependent reaction); NAD+ (competitive inhibition with NADH, noncompetitive inhibition with 2-oxoglutarate or L-glutamine); NADP+ (competitive inhibition with NADPH, noncompetitive inhibition with 2-oxoglutarate or L-glutamine); p-chloromercuribenzoate (inhibits the glutamine-dependent reaction); pyridoxal-5'-phosphate (52% inhibition of the glutamine-dependent reaction at 5 mM)
KM: 0.006 mM for NADPH (in the presence of a fixed concentration of L-glutamine, and varied concentrations of alpha-ketoglutarate); 0.007 mM for NADPH (in the presence of a fixed concentration of alpha-ketoglutarate, and varied concentrations of L-glutamine); 0.007 mM for alpha-ketoglutarate (in the presence of a fixed concentration of NADPH, and varied concentrations of L-glutamine); 0.01 mM for alpha-ketoglutarate (in the presence of a fixed concentration of NADH, and varied concentrations of L-glutamine); 0.012 mM for alpha-ketoglutarate (in the presence of a fixed concentration of L-glutamine, and varied concentrations of NADH); 0.013 mM for alpha-ketoglutarate (in the presence of a fixed concentration of L-glutamine, and varied concentrations of NADPH); 0.091 mM for NADH (in the presence of a fixed concentration of L-glutamine, and varied concentrations of alpha-ketoglutarate); 0.102 mM for L-glutamine (in the presence of a fixed concentration of NADPH, and varied concentrations of alpha-ketoglutarate); 0.108 mM for L-glutamine (in the presence of a fixed concentration of NADH, and varied concentrations of alpha-ketoglutarate); 0.113 mM for NADH (in the presence of a fixed concentration of alpha-ketoglutarate, and varied concentrations of L-glutamine); 0.115 mM for L-glutamine (in the presence of a fixed concentration of alpha-ketoglutarate, and varied concentrations of NADPH); 0.12 mM for L-glutamine (in the presence of a fixed concentration of alpha-ketoglutarate, and varied concentrations of NADH)
Subunits: dimer (1 * 160000 + 1 * 56000)
Molecular weight: 56000 Da (1 * 160000 + 1 * 56000); 160000 Da (1 * 160000 + 1 * 56000); 210000 Da (sucrose density sedimentation)
pH optimum: 6.9 (NADH-glutamine dependent activity); 7.8 (NADPH-glutamine dependent activity); 9.4 (NADPH-NH3 dependent activity)